Enzyme class EC 1.14.99.-: Oxidoreductases > Acting on paired donors, with incorporation or reduction of molecular oxygen. The oxygen incorporated need not be derived from O2 > Miscellaneous

Members:

- EC 1.14.99.1: prostaglandin-endoperoxide synthase. (5Z,8Z,11Z,14Z)-eicosatetraenoate + AH2 + 2 O2 = prostaglandin H2 + A + H2O
- EC 1.14.99.2: kynurenine 7,8-hydroxylase. kynurenate + AH2 + O2 = 7,8-dihydro-7,8-dihydroxykynurenate + A
- EC 1.14.99.3: Transferred entry: 1.14.14.18 (heme oxygenase (biliverdin-producing))
- EC 1.14.99.4: progesterone monooxygenase. progesterone + AH2 + O2 = testosterone acetate + A + H2O
- EC 1.14.99.5: Transferred entry: 1.14.19.1 (stearoyl-CoA 9-desaturase)
- EC 1.14.99.6: Transferred entry: 1.14.19.2 (stearoyl-[acyl-carrier-protein] 9-desaturase)
- EC 1.14.99.7: Transferred entry: 1.14.14.17 (squalene monooxygenase)
- EC 1.14.99.8: Transferred entry: 1.14.14.1 (unspecific monooxygenase)
- EC 1.14.99.9: Transferred entry: 1.14.14.19 (steroid 17alpha-monooxygenase)
- EC 1.14.99.10: Transferred entry: 1.14.14.16 (steroid 21-monooxygenase)
- EC 1.14.99.11: estradiol 6beta-monooxygenase. 17beta-estradiol + AH2 + O2 = 6beta-hydroxyestradiol-17beta + A + H2O
- EC 1.14.99.12: androst-4-ene-3,17-dione monooxygenase. androst-4-ene-3,17-dione + AH2 + O2 = testololactone + A + H2O
- EC 1.14.99.13: Transferred entry: 1.14.13.23 (3-hydroxybenzoate 4-monooxygenase)
- EC 1.14.99.14: Transferred entry: 1.14.14.197 (progesterone 11alpha-monooxygenase)
- EC 1.14.99.15: 4-methoxybenzoate monooxygenase (O-demethylating). 4-methoxybenzoate + AH2 + O2 = 4-hydroxybenzoate + formaldehyde + A + H2O
- EC 1.14.99.16: Transferred entry: 1.14.18.9 (4alpha-methylsterol monooxygenase)
- EC 1.14.99.17: Transferred entry: 1.14.16.5 (alkylglycerol monooxygenase)
- EC 1.14.99.18: Deleted entry
- EC 1.14.99.19: Transferred entry: 1.14.19.77 (plasmanylethanolamine desaturase)
- EC 1.14.99.20: phylloquinone monooxygenase (2,3-epoxidizing). phylloquinone + AH2 + O2 = 2,3-epoxyphylloquinone + A + H2O
- EC 1.14.99.21: Latia-luciferin monooxygenase (demethylating). Latia luciferin + AH2 + 2 O2 = oxidized Latia luciferin + hnu + formate + A + CO2 + H2O + H(+)
- EC 1.14.99.22: ecdysone 20-monooxygenase. ecdysone + AH2 + O2 = 20-hydroxyecdysone + A + H2O
- EC 1.14.99.23: 3-hydroxybenzoate 2-monooxygenase. 3-hydroxybenzoate + AH2 + O2 = 2,3-dihydroxybenzoate + A + H2O
- EC 1.14.99.24: steroid 9alpha-monooxygenase. pregna-4,9(11)-diene-3,20-dione + AH2 + O2 = 9,11alpha-epoxypregn-4-ene-3,20-dione + A + H2O
- EC 1.14.99.25: Transferred entry: 1.14.19.3 (acyl-CoA 6-desaturase)
- EC 1.14.99.26: 2-hydroxypyridine 5-monooxygenase. 2-hydroxypyridine + AH2 + O2 = 2,5-dihydroxypyridine + A + H2O
- EC 1.14.99.27: Transferred entry: 1.17.3.4 (juglone 3-hydroxylase)
- EC 1.14.99.28: Transferred entry: 1.14.14.84 (linalool 8-monooxygenase)
- EC 1.14.99.29: deoxyhypusine monooxygenase. [eIF5A protein]-deoxyhypusine + AH2 + O2 = [eIF5A protein]-hypusine + A + H2O
- EC 1.14.99.30: Transferred entry: 1.3.5.6 (9,9'-di-cis-zeta-carotene desaturase)
- EC 1.14.99.31: Transferred entry: 1.14.19.24 (acyl-CoA 11-(E)-desaturase)
- EC 1.14.99.32: Transferred entry: 1.14.19.5 (acyl-CoA 11-(Z)-desaturase)
- EC 1.14.99.33: Transferred entry: 1.14.19.39 (acyl-lipid Delta(12)-acetylenase)
- EC 1.14.99.34: monoprenyl isoflavone epoxidase. 7-O-methylluteone + NADPH + H(+) + O2 = dihydrofurano derivatives + NADP(+) + H2O
- EC 1.14.99.35: thiophene-2-carbonyl-CoA monooxygenase. thiophene-2-carbonyl-CoA + AH2 + O2 = 5-hydroxythiophene-2-carbonyl-CoA + A + H2O + H(+)
- EC 1.14.99.36: Transferred entry: 1.13.11.63 (beta-carotene 15,15'-dioxygenase)
- EC 1.14.99.37: Transferred entry: 1.14.14.176 (taxadiene 5alpha-hydroxylase)
- EC 1.14.99.38: cholesterol 25-monooxygenase. cholesterol + AH2 + O2 = 25-hydroxycholesterol + A + H2O
- EC 1.14.99.39: ammonia monooxygenase. AH2 + NH4(+) + O2 = hydroxylamine + A + H2O + H(+)
- EC 1.14.99.40: Transferred entry: 1.13.11.79 (aerobic 5,6-dimethylbenzimidazole synthase)
- EC 1.14.99.41: Transferred entry: 1.13.11.75 (all-trans-8'-apo-beta-carotenal 15,15'-oxygenase)
- EC 1.14.99.42: Transferred entry: 1.13.11.84 (crocetin dialdehyde synthase)
- EC 1.14.99.43: Transferred entry: 1.14.14.134 (beta-amyrin 24-hydroxylase)
- EC 1.14.99.44: diapolycopene oxygenase. all-trans-4,4'-diapolycopene + 4 AH2 + 4 O2 = all-trans-4,4'-diapolycopene-4,4'-dial + 4 A + 6 H2O
- EC 1.14.99.45: Transferred entry: 1.14.14.158 (carotene epsilon-hydroxylase)
- EC 1.14.99.46: pyrimidine monooxygenase. (1) uracil + FMNH2 + NADH + O2 = (Z)-3-ureidoacrylate + FMN + NAD(+) + H2O + H(+). (2) thymine + FMNH2 + NADH + O2 = (Z)-2-methylureidoacrylate + FMN + NAD(+) + H2O + H(+)
- EC 1.14.99.47: (+)-larreatricin hydroxylase. (+)-larreatricin + AH2 + O2 = (+)-3'-hydroxylarreatricin + A + H2O
- EC 1.14.99.48: heme oxygenase (staphylobilin-producing). (1) heme b + 5 AH2 + 4 O2 + 2 H(+) = delta-staphylobilin + Fe(2+) + formaldehyde + 5 A + 4 H2O. (2) heme b + 5 AH2 + 4 O2 + 2 H(+) = beta-staphylobilin + Fe(2+) + formaldehyde + 5 A + 4 H2O
- EC 1.14.99.49: Transferred entry: 1.14.15.31 (2-hydroxy-5-methyl-1-naphthoate 7-hydroxylase)
- EC 1.14.99.50: gamma-glutamyl hercynylcysteine S-oxide synthase. gamma-L-glutamyl-L-cysteine + hercynine + O2 = gamma-L-glutamyl-hercynylcysteine S-oxide + H2O
- EC 1.14.99.51: Transferred entry: 1.21.3.10 (hercynylcysteine S-oxide synthase)
- EC 1.14.99.52: L-cysteinyl-L-histidinylsulfoxide synthase. L-histidine + L-cysteine + O2 = L-alanin-3-yl L-histidin-5-yl sulfoxide + H2O
- EC 1.14.99.53: lytic chitin monooxygenase. [(1->4)-N-acetyl-beta-D-glucosaminyl]n+m + reduced acceptor + O2 = [(1->4)-N-acetyl-beta-D-glucosaminyl]m-1-(1->4)-2-(acetylamino)-2-deoxy-D-glucono-1,5-lactone + [(1->4)-N-acetyl-beta-D-glucosaminyl]n + acceptor + H2O
- EC 1.14.99.54: lytic cellulose monooxygenase (C1-hydroxylating). [(1->4)-beta-D-glucosyl]n+m + reduced acceptor + O2 = [(1->4)-beta-D-glucosyl]m-1-(1->4)-D-glucono-1,5-lactone + [(1->4)-beta-D-glucosyl]n + acceptor + H2O
- EC 1.14.99.55: lytic starch monooxygenase. starch + reduced acceptor + O2 = D-glucono-1,5-lactone-terminated malto-oligosaccharides + short-chain malto-oligosaccharides + acceptor + H2O
- EC 1.14.99.56: lytic cellulose monooxygenase (C4-dehydrogenating). [(1->4)-beta-D-glucosyl]n+m + reduced acceptor + O2 = 4-dehydro-beta-D-glucosyl-[(1->4)-beta-D-glucosyl]n-1 + [(1->4)-beta-D-glucosyl]m + acceptor + H2O
- EC 1.14.99.57: heme oxygenase (mycobilin-producing). (1) heme b + 3 AH2 + 3 O2 + 2 H(+) = mycobilin a + Fe(2+) + 3 A + 3 H2O. (2) heme b + 3 AH2 + 3 O2 + 2 H(+) = mycobilin b + Fe(2+) + 3 A + 3 H2O
- EC 1.14.99.58: heme oxygenase (biliverdin-IX-beta and delta-forming). (1) heme b + 3 AH2 + 3 O2 + 3 H(+) = biliverdin IXdelta + CO + Fe(2+) + 3 A + 3 H2O. (2) heme b + 3 AH2 + 3 O2 + 2 H(+) = biliverdin IXbeta + CO + Fe(2+) + 3 A + 3 H2O
- EC 1.14.99.59: tryptamine 4-monooxygenase. tryptamine + AH2 + O2 = 4-hydroxytryptamine + A + H2O
- EC 1.14.99.60: 3-demethoxyubiquinol 3-hydroxylase. a 5-methoxy-2-methyl-3-(all-trans-polyprenyl)benzene-1,4-diol + AH2 + O2 = a 3-demethylubiquinol + A + H2O
- EC 1.14.99.61: cyclooctat-9-en-7-ol 5-monooxygenase. cyclooctat-9-en-7-ol + AH2 + O2 = cyclooctat-9-ene-5,7-diol + A + H2O
- EC 1.14.99.62: cyclooctatin synthase. cyclooctat-9-ene-5,7-diol + AH2 + O2 = cyclooctatin + A + H2O
- EC 1.14.99.63: beta-carotene 4-ketolase. (1) all-trans-beta-carotene + 2 AH2 + 2 O2 = echinenone + 2 A + 3 H2O. (2) echinenone + 2 AH2 + 2 O2 = canthaxanthin + 2 A + 3 H2O
- EC 1.14.99.64: zeaxanthin 4-ketolase. (1) all-trans-zeaxanthin + 2 AH2 + 2 O2 = all-trans-adonixanthin + 2 A + 3 H2O. (2) all-trans-adonixanthin + 2 AH2 + 2 O2 = all-trans-(3S,3'S)-astaxanthin + 2 A + 3 H2O
- EC 1.14.99.65: 4-amino-L-phenylalanyl-[CmlP-peptidyl-carrier-protein] 3-hydroxylase. 4-amino-L-phenylalanyl-[peptidyl-carrier protein] + AH2 + O2 = (2R)-2-(4-aminophenyl)-L-seryl-[peptidyl-carrier protein] + A + H2O
- EC 1.14.99.66: [histone-H3]-N(6),N(6)-dimethyl-L-lysine(4) FAD-dependent demethylase. N(6),N(6)-dimethyl-L-lysyl(4)-[histone H3] + 2 A + 2 H2O = L-lysyl(4)-[histone H3] + 2 formaldehyde + 2 AH2
- EC 1.14.99.67: alpha-N-dichloroacetyl-p-aminophenylserinol N-oxygenase. alpha-N-dichloroacetyl-p-aminophenylserinol + AH2 + 2 O2 = chloramphenicol + A + 2 H2O
- EC 1.14.99.68: 4-aminobenzoate N-oxygenase. 4-aminobenzoate + AH2 + 2 O2 = 4-nitrobenzoate + A + 2 H2O
- EC 1.14.99.69: tRNA 2-(methylsulfanyl)-N(6)-isopentenyladenosine(37) hydroxylase. 2-methylsulfanyl-N(6)-dimethylallyladenosine(37) in tRNA + AH2 + O2 = N(6)-[(2E)-4-hydroxy-3-methylbut-2-en-1-yl]-2-(methylsulfanyl)adenosine(37) in tRNA + A + H2O
- EC 1.14.99.n1: Transferred entry: 1.13.11.75 (all-trans-8'-apo-beta-carotenal 15,15'-oxygenase)
- EC 1.14.99.n2: Transferred entry: 1.13.11.71 (carotenoid-9',10'-cleaving dioxygenase)
- EC 1.14.99.n3: Transferred entry: 1.13.11.84 (crocetin dialdehyde synthase)
- EC 1.14.99.n4: carotenoid 9,10-dioxygenase. all-trans-zeaxanthin + 2 O2 = 4,9-dimethyldodeca-2,4,6,8,10-pentaenedial + 2 (3R)-hydroxy-beta-ionone
- EC 1.14.99.n5: Transferred entry: 1.13.11.70 (all-trans-10'-apo-beta-carotenal 13,14-cleaving dioxygenase)
